Based on our findings, there are several crucial paths, including PI3/AKT/mTOR as well as HIF-1A activation (in hypoxia) and inhibition (in normoxia)
Functional expression and impact of testis-specific gene antigen 10 in breast cancer: a combined in vitro and in silico analysis. Mohammad Reza Asgharzadeh, et al. Bioimpacts. 2019;9(3):145-159. PMC6726749, F10

Based on our findings, there are several crucial paths, including PI3/AKT/mTOR as well as HIF-1α activation (in hypoxia) and inhibition (in normoxia). Based on the docking data, as well as the network and the functional enrichment analyses, we reconstructed the HIF-1α signaling pathway with adding the TSGA10 protein as an inhibitory factor in the formation of HIF-1α/P300/CBP transcription complex. represents the main cellular events that occur subsequent to hypoxia and HIF-1α activation (e.g., angiogenesis, pH dysregulation, cell migration, and metastasis), normoxia (ubiquitin-mediated HIF-1α complex degradation) and TSGA10 activation (e.g., inhibition the HIF-1α/HIF-1β/P300-CBP complex activation).

Possible Homo sapiens genes, matched automatically to the figure's text: PI3, PTEN, MTOR, HIF3A, TSGA10
